MNXR123407: Fatty-acid-CoA ligase (octadecenoate transport via vectoral Co-A coupling)

Reaction: PMF (MNXM01) [side 1] + diphosphate (MNXM11) [side 1] + (9Z)-octadecenoyl-CoA (MNXM1364155) [side 1] + AMP (MNXM728294) [side 1] = PMF (MNXM01) [side 2] + (9Z)-octadecenoate (MNXM1364393) [side 2] + ATP (MNXM3) [side 1] + CoA (MNXM727276) [side 1]
Mass and charge balanced. Transport between compartments.
EC numbers: 6.2.1.3 (long-chain-fatty-acid--CoA ligase)

The same reaction in each source database:
- BiGG FACOAL181t2pp (Fatty-acid-CoA ligase (octadecenoate transport via vectoral Co-A coupling)): AMP C10H12N5O7P [cytosol] + H+ [cytosol] + Octadecenoyl-CoA (n-C18:1CoA) [cytosol] + Diphosphate [cytosol] = ATP C10H12N5O13P3 [cytosol] + Coenzyme A [cytosol] + H+ [periplasm] + Octadecenoate (n-C18:1) [periplasm]
- MetaCyc RXN0-7239: oleate [outside] + ATP [inside] + coenzyme A [inside] + H+ [outside] => oleoyl-CoA [inside] + AMP [inside] + diphosphate [inside] + H+ [inside]
- Rhea 51808: (9Z)-octadecenoate(out) + ATP(in) + CoA(in) + H(+)(out) = (9Z)-octadecenoyl-CoA(in) + AMP(in) + diphosphate(in) + H(+)(in)
- ModelSEED rxn48492: ATP [inside] + CoA [inside] + H+ [outside] + Oleate [outside] = PPi [inside] + AMP [inside] + 2 H+ [inside] + cis-octadec-9-enoyl-coa [inside]
